Cytochrome b reductase 1 (gene CYBRD1, UniProt Q53TN4, HMDBP03068, locus 2q31.1); also called Duodenal cytochrome b, Ferric-chelate reductase 3

Organism: Homo sapiens
EC: 7.2.1.3
Location: Membrane; Multi-pass membrane protein
General function: Involved in ferric-chelate reductase activity
Specific function: Ferric-chelate reductase that reduces Fe(3+) to Fe(2+). Present at the brush border of duodenal enterocytes where it probably reduces dietary Fe(3+) thereby facilitating its transport into the mucosal cells. Uses ascorbate as electron donor. May be involved in extracellular ascorbate recycling in erythrocyte membranes. May also act as a ferrireductase in airway epithelial cells
Domains: Cytochrom_B561 (PF03188)

Associated metabolites
Heme; Fe2+

Gene Ontology
Component: integral to membrane; intrinsic to membrane; membrane part; cell part

References
PMID 14702039, PMID 15815621, PMID 15489334, PMID 18669648, PMID 19690332, PMID 19369195, PMID 17081983, PMID 11230166, PMID 15338274, PMID 12949720, PMID 19673882, PMID 16521301, PMID 16521311, PMID 16521312, PMID 17087784, PMID 17068337, PMID 16510471